Rex regulon
Lactococcus lactis subsp. lactis Il1403, RegPrecise 3

Biological process: Energy metabolism
Effector: NADH
Regulator family: Rex
Regulator locus tag: L71932
Regulog: Rex - Streptococcaceae
Regulator type: Transcription factor
Regulation mode: repressor
Size: 7 genes in 7 operons
Method: comparative genomics reconstruction; positions are relative to the first gene's start codon

Regulated operons:
- rex. Site: TTGATAAAATTATCACAA at -75 (score 5.3). Genes: rex (L71932): Redox-sensitive transcriptional regulator Rex, Rex family.
- pgk. Site: TTGTGATATAATTAACCT at -91 (score 4.5). Genes: pgk (L0010): Phosphoglycerate kinase (EC 2.7.2.3).
- fba. Site: TAGAAAAATACTTCACAA at -63 (score 4.8). Genes: fba (L0009): Fructose-bisphosphate aldolase class II (EC 4.1.2.13).
- pncB. Site: TTGTAGTACAAAAAACAT at -181 (score 3.9). Genes: pncB (L107468): Nicotinate phosphoribosyltransferase (EC 2.4.2.11).
- ldh. Site: TTGTTGAAAAGATTATAT at -63 (score 4.1). Genes: ldh (L0017): L-lactate dehydrogenase (EC 1.1.1.27).
- adhE. Sites: TTGTAAAAACTATCACAA at -101 (score 5); TTGTTAAACTATTCACGT at -58 (score 4.7); AAGTGAATGAAGTCACAA at -34 (score 4.3). Genes: adhE (L13145): Alcohol dehydrogenase (EC 1.1.1.1), Fe-dependent; Acetaldehyde dehydrogenase (EC 1.2.1.10).
- eno. Site: TTGAAAAATCTTTCAAAA at -80 (score 4.4). Genes: eno (L0007): Enolase (EC 4.2.1.11).
